Regulator: PMP22 (peripheral myelin protein 22)
Species: Homo sapiens
Database: CollecTRI2
Regulator class: other regulator or complex
Content: signed links from curated resources and from text mining of abstracts (ExTRI2); counts in brackets are statements of an increase or a decrease

Activated targets (1):
- ITGA6 (integrin subunit alpha 6): SIGNOR (2 up, 0 down); PMID 21518455
